A biochemical reaction

[Equation]
L-Asparaginyl-tRNA(Asn) + L-Glutamate + Orthophosphate + ADP <=> L-Aspartyl-tRNA(Asn) + L-Glutamine + ATP + H2O

[Compounds]
H2O (C00001, H2O)
ATP (C00002, C10H16N5O13P3)
ADP (C00008, C10H15N5O10P2)
Orthophosphate (C00009, H3PO4)
L-Glutamate (C00025, C5H9NO4)
L-Glutamine (C00064, C5H10N2O3)
L-Asparaginyl-tRNA(Asn) (C03402, C14H23N2O12PR2(C5H8O6PR)n)
L-Aspartyl-tRNA(Asn) (C06113, C14H22NO13PR2(C5H8O6PR)n)

[Substrate-product pairs]
ATP / ADP (RC00002)
L-Glutamate / L-Glutamine (RC00010)
L-Asparaginyl-tRNA(Asn) / L-Aspartyl-tRNA(Asn) (RC00010)

[Pathways]
Aminoacyl-tRNA biosynthesis (map00970)

The reaction described above: Asp-tRNA(Asn):L-glutamine amido-ligase (ADP-forming)
KEGG reaction R04212

[Enzymes]
asparaginyl-tRNA synthase (glutamine-hydrolysing) (EC 6.3.5.6)

[Orthologs]
aspartyl-tRNA(Asn)/glutamyl-tRNA(Gln) amidotransferase subunit A (gatA, QRSL1, K02433): human QRSL1; budding yeast HER2; Arabidopsis AT3G25660
aspartyl-tRNA(Asn)/glutamyl-tRNA(Gln) amidotransferase subunit B (gatB, PET112, K02434): human GATB; budding yeast PET112; Arabidopsis GATB
aspartyl-tRNA(Asn)/glutamyl-tRNA(Gln) amidotransferase subunit C (gatC, GATC, K02435): human GATC; Arabidopsis AT4G32915

[Cross-references]
RHEA: 14516
